MNXR101534: Omega-3 desaturase (18:2(9Z,12Z)/16:4(4Z,7Z,10Z,13Z))

Reaction: Monogalactosyldiacylglycerol (1-(9Z,12Z)-octadecadienoyl,2-(4Z,7Z,10Z)-hexadecatrienoyl, 18:2(9Z,12Z)/16:3(4Z,7Z,10Z)) + an oxidized ferredoxin [iron-sulfur] cluster + O2 + 4 NADPH = Monogalactosyldiacylglycerol (1-(9Z,12Z)-octadecadienoyl,2-(4Z,7Z,10Z,13Z)-hexadecatetraenoyl, 18:2(9Z,12Z)/16:4(4Z,7Z,10Z,13Z)) + a reduced ferredoxin [iron-sulfur] cluster + 4 NADP(+) + 2 H2O
Not balanced or not checked.

The same reaction in each source database:
- BiGG MGDGW3DS1829Z12Z1644Z7Z10Z13Z (Omega-3 desaturase (18:2(9Z,12Z)/16:4(4Z,7Z,10Z,13Z))): Reduced ferredoxin + 2 H2O H2O + Monogalactosyldiacylglycerol (1-(9Z,12Z)-octadecadienoyl,2-(4Z,7Z,10Z,13Z)-hexadecatetraenoyl, 18:2(9Z,12Z)/16:4(4Z,7Z,10Z,13Z)) + 4 Nicotinamide adenine dinucleotide phosphate = Oxidized ferredoxin + Monogalactosyldiacylglycerol (1-(9Z,12Z)-octadecadienoyl,2-(4Z,7Z,10Z)-hexadecatrienoyl, 18:2(9Z,12Z)/16:3(4Z,7Z,10Z)) + 4 Nicotinamide adenine dinucleotide phosphate - reduced + O2 O2
- ModelSEED rxn34979 (omega-3 desaturase (18:2(9Z,12Z)/16:4(4Z,7Z,10Z,13Z)); R_MGDGW3DS1829Z12Z1644Z7Z10Z13Z): 4 NADPH + O2 + Oxidizedferredoxin + Monogalactosyldiacylglycerol (1-(9Z,12Z)-octadecadienoyl,2-(4Z,7Z,10Z)-hexadecatrienoyl, 18:2(9Z,12Z)/16:3(4Z,7Z,10Z)) = 2 H2O + 4 NADP + Reducedferredoxin + Monogalactosyldiacylglycerol (1-(9Z,12Z)-octadecadienoyl,2-(4Z,7Z,10Z,13Z)-hexadecatetraenoyl, 18:2(9Z,12Z)/16:4(4Z,7Z,10Z,13Z))
